Ortholog: ribosomal protein S6 kinase-like
KEGG ortholog K20839
Symbol: RSKL

Functional classification
- KEGG Orthology (KO) > Brite Hierarchies > Protein families: metabolism > Protein kinases
- Protein kinases > Serine/threonine kinases: AGC group > RSK family [OT]

Genes in model organisms
- Homo sapiens (human): RPS6KC1, RPS6KL1
- Mus musculus (house mouse): Rps6kl1, Rps6kc1
- Drosophila melanogaster (fruit fly): CG7156
- Caenorhabditis elegans (nematode): rskd-1
- Rattus norvegicus (rat): Rps6kc1, Rps6kl1
- Danio rerio (zebrafish): rps6kl1, rps6kc1

References
- Hayashi S et al. Identification and characterization of RPK118, a novel sphingosine kinase-1-binding protein. J Biol Chem 277:33319-24 (2002) doi:10.1074/jbc.M201442200
- Manning G et al. The protein kinase complement of the human genome. Science 298:1912-34 (2002) doi:10.1126/science.1075762
